HOXB3: innate immunity interactions
Curated in InnateDB. Organism: Homo sapiens.

HOXB3 physically interacts with Crebbp (physical interaction). pull down, PMID 11585930